Ion elemental-optimized layered double hydroxide nanoparticles promote chondrogenic differentiation and intervertebral disc regeneration of mesenchymal stem cells through focal adhesion signaling pathway
PMC9520222

Automatic matches of the figure's words to Homo sapiens gene names (unchecked): CDC42, SOX9, COL6A1, COL1A1, COL3A1
